TPM3: innate immunity interactions
Curated in InnateDB. Organism: Homo sapiens.

IL7R interacts with TPM3 (physical association). anti bait coimmunoprecipitation, CD4-positive helper T cell, PMID 20167604
RNF2 interacts with TPM3 (physical association). anti bait coimmunoprecipitation, epithelial cell, prostate gland, PMID 24457600; affinity chromatography technology, PMID 24457600
TPM3 interacts with ELAVL1 (physical association; TPM3 rna). anti bait coimmunoprecipitation, epithelial cell, cervical cancer cell line, PMID 19322201
Ubiquitination reaction involving TPM3 and UBB (ubiquitination reaction). ubiquitinase assay, T cell, T-lymphocyte cell line, PMID 24816145